MNXR116102: 2-octaprenyl-3-methyl-6-methoxy-1,4-benzoquinol hydroxylase

Reaction: 5-methoxy-2-methyl-3-(all-trans-octaprenyl)benzene-1,4-diol + a reduced two electron carrier + O2 = 3-demethylubiquinol-8 + Acceptor + H2O
Not balanced or not checked.
EC numbers: 1.14.-.-; 1.14.99.60 (3-demethoxyubiquinol 3-hydroxylase)

The same reaction in each source database:
- MetaCyc OCTAPRENYL-METHYL-METHOXY-BENZOQ-OH-RXN (2-octaprenyl-3-methyl-6-methoxy-1,4-benzoquinol hydroxylase): 6-methoxy-3-methyl-2-all-trans-octaprenyl-1,4-benzoquinol + dioxygen + a reduced two electron carrier => 3-demethylubiquinol-8 + H2O + an oxidized electron carrier
- ModelSEED rxn20472 (2-octaprenyl-3-methyl-6-methoxy-1,4-benzoquinol hydroxylase; OCTAPRENYL-METHYL-METHOXY-BENZOQ-OH-RXN.c): O2 + 2-Octaprenyl3-methyl-6-methoxy- 1,4-benzoquinol + Donor-H2 = H2O + 2-Octaprenyl-3-methyl-5-hydroxy-6-methoxy-1,4-benzoquinone + Acceptor
